Regulator: PLCG1
Type: protein
Organism: Homo sapiens
Identifier: P19174
Protein name: 1-phosphatidylinositol 4,5-bisphosphate phosphodiesterase gamma-1

Targets:
1. PLCG1 up-regulates ITPRIPL1 (indirect). PMID 21368195
2. PLCG1 up-regulates RAC1 (indirect). PMID 17562871
3. PLCG1 up-regulates SOS1 by binding. PMID 10913276
4. PLCG1 up-regulates 1,2-diacyl-sn-glycerol (small molecule) by chemical modification. PMID 21918248
5. PLCG1 up-regulates the quantity of 1,2-diacyl-sn-glycerol (small molecule) by chemical modification. PMID 23140367
6. PLCG1 up-regulates 1D-myo-inositol 1,4,5-trisphosphate (small molecule) by chemical modification. PMID 21918248
7. PLCG1 stabilizes CDKN1A by phosphorylation at Ser146. PMID 31575057
8. PLCG1 up-regulates PRKCA by phosphorylation. PMID 12645577